Mcm10 (MGI:MGI:1917274)
GO-CAM causal activity model. Organism: Mus musculus.

Annotated activities:
- Mcm10 acts causally upstream of or within cell population proliferation (occurs in compacted morula) [PMID 21693137]